SEED subsystem: Mycobacterium virulence operon involved in an unknown function with a Jag Protein and YidC and YidD

Virulence operon involved in an unknown function with a Jag Protein and YidC and YidD

Corresponding Rv# with Functional Role

Rv3920c = RNA-binding protein Jag
Rv3921c = Inner membrane protein translocase component YidC, long form or
Inner membrane protein translocase component YidC, short form OxaI-like
Rv3922c = Protein YidD